Caption: Schematic models of the roles of Gab1 in IGF-I-dependent myogenic differentiation. IGF-I induces tyrosine phosphorylation of Gab1 and subsequent association of Gab1 with SHP2. Gab1-SHP2 complex plays a critical role in activation of ERK1/2 in C2C12 myoblasts. Furthermore, Gab1-SHP2 complex negatively regulates myogenic differentiation via activation of MEK1/2-ERK1/2 pathway. On the other hand, IGF-I stimulation also induced tyrosine phosphorylation of IRS-I and subsequent association with p85 PI3K subunit. IRS-I-p85 complex formation has been reported to be indispensable for PI3K-AKT signaling, which might result in promotion of myogenic differentiation.
Paper: Interaction of Scaffolding Adaptor Protein Gab1 with Tyrosine Phosphatase  SHP2 Negatively Regulates IGF-I-dependent Myogenic Differentiation via the  ERK1/2 Signaling  Pathway. Tatsuya Koyama, et al. J Biol Chem. 2008 Aug 29;283(35):24234-24244. PMC3259763, F11
Pathway figure: Schematic models of the roles of Gab1 in IGF-I-dependent myogenic  differentiation
